TBC1D10A: pathway-derived functional interactions
Reactome functional interaction network. Organism: Homo sapiens.

TBC1D10A acts on [activation] RAB35.
TBC1D10A is functionally linked, without direction, to [same complex, shared input] ARF6, SYTL1.